Subunit: NXF3
Organism: Homo sapiens

Complexes listed under this subunit:
- NXF3-NXT2 mRNA nuclear export factor complex: NXF3 x2, NXT2 x2 [ComplexPortal, hu.MAP3; PMID 14755292]